A KEGG ortholog group

## Functional classification
KEGG Orthology (KO) > Not Included in Pathway or Brite > Unclassified: metabolism > Enzymes with EC numbers

The ortholog described above: cytokinin riboside 5'-monophosphate phosphoribohydrolase
KEGG ortholog K22522
Symbol: LOG
EC: 3.2.2.-

## Genes in model organisms
Arabidopsis thaliana (thale cress): LOG1, LOG2, LOG3, LOG4, LOG5, LOG6, LOG7, LOG8, LOG9
Oryza sativa japonica (Japanese rice): 107275650, LOG, LOGL1, LOGL3, LOGL4, LOGL5, LOGL6, LOGL7, LOGL8, LOGL9, LOGL10

## References
Kuroha T et al. Functional analyses of LONELY GUY cytokinin-activating enzymes reveal the importance of the direct activation pathway in Arabidopsis. Plant Cell 21:3152-69 (2009) PMID:19837870
